S-adenosyl-L-methionine biosynthesis in Chlorobium chlorochromatii (strain CaD3)

Class: Amino-acid biosynthesis

Sub-pathway: S-adenosyl-L-methionine from L-methionine
Step 1 of 1: S-adenosylmethionine synthase, gene metK (Cag_1547), UniProt Q3AQC3, EC 2.5.1.6
  L-methionine + ATP + H2O = S-adenosyl-L-methionine + phosphate + diphosphate [RHEA:21080]
  Cofactors: Mg(2+), K(+)
  Location: Cytoplasm
  Function: Catalyzes the formation of S-adenosylmethionine (AdoMet) from methionine and ATP. The overall synthetic reaction is composed of two sequential steps, AdoMet formation and the subsequent tripolyphosphate hydrolysis which occurs prior to release of AdoMet from the enzyme.
  Evidence for the pathway: by sequence model
